ADGRL3-FLRT3 complex
Homo sapiens, CORUM

Latrophilins (LPHN1-3) are cell-surface molecules that belong to the adhesion-type G-protein-coupled receptor (GPCR) family (PMID: 26235030).

Synonyms: FLRT3-LPHN3 complex; FLRT3-ADGRL3 complex
Functions: G protein-coupled receptor signaling pathway; synapse assembly; cell-cell adhesion
Cell line: HEK293 cells
Purification: x-ray crystallography
Reference: PMID 26235030

Subunits (2):
- ADGRL3 (adhesion G protein-coupled receptor L3): Adhesion G protein-coupled receptor L3
- FLRT3 (fibronectin leucine rich transmembrane protein 3): Leucine-rich repeat transmembrane protein FLRT3
